MNXR143386: Sink pe hs 18 2 16 0(c)

Reaction: Phosphatidylethanolamine (homo sapiens, C18:2, C16:0) (MNXM148427) [side 1] = Phosphatidylethanolamine (homo sapiens, C18:2, C16:0) (MNXM148427) [side 2]
Mass and charge balanced. Transport between compartments.
Compounds:
- Phosphatidylethanolamine (homo sapiens, C18:2, C16:0) (MNXM148427; biggM:pe_hs_18_2_16_0)

The same reaction in each source database:
- BiGG SK_pe_hs_18_2_16_0_c (Sink pe hs 18 2 16 0(c)): Phosphatidylethanolamine (homo sapiens, C18:2, C16:0) [model boundary] = Phosphatidylethanolamine (homo sapiens, C18:2, C16:0) [cytosol]
